Automatic matches of the figure's words to Homo sapiens gene names (unchecked): VEGFA, LATS1, LATS2

Caption: VEGF-A exposure to ECs and binding with VEGFR2 may inhibit the function of LATS1/2 through Src kinase, thus relieving YAP/TAZ from inhibition and phosphorylation by LATS1/2. The complex of TNF-α and TNF-α-R may also inhibit the activity of LATS1/2 indirectly. Activated YAP/TAZ accumulates in the nucleus and promotes angiogenesis and/or inflammatory vascular response. Arrows, blunt ends, and dotted lines indicate activation, inhibition, and possible regulatory effect, respectively.
Paper: The role of the Hippo pathway in the pathogenesis of inflammatory bowel disease. Zhuo Xie, et al. Cell Death Dis. 2021 Jan;12(1):79. PMC7804279, F4
Pathway figure: The Hippo pathway in the pathogenesis of inflammatory bowel disease
